# Moricizine Drug Metabolism Action Pathway (PW144792)

Organism: Homo sapiens
Category: Drug Action

## Compounds and other labels in the diagram
Moricizine